Buclizine
KEGG drug group DG01104

Class
- Anti-allergic agent
- DG01557  Histamine receptor antagonist
- DG01482  Histamine receptor H1 antagonist

Members
- D07547  Buclizine (INN)
- D02089  Buclizine hydrochloride (USAN)

Comment
- ATC code: R06AE01
